Spatial and Temporal Control in Precision Cyclic Vinyl Polymer Synthesis by Lewis Pair Polymerization
Mechanism of Spatial and Temporal Control in Precision Cyclic Vinyl Polymer Synthesis by Lewis Pair Polymerization. Michael L. McGraw, et al. Angew Chem Int Ed Engl. 2022 Apr 4;61(15):e202116303. PMC9304268, SF8

Energetic profiles of basic vs nucleophilic pathway in generation of active species as a function of LB. Free energies reported in toluene and kcal mol−1.
